indole-3-acetate inactivation III

7 reactions in ModelSEED biochemistry, ordered through shared intermediates.

1. RXN-2946.c (rxn23822): ATP + L-Aspartate + Indoleacetate <=> PPi + AMP + H+ + IAA-Asp. EC 6.3.-.-; dG'0 -8.9 +/- 0.6 kcal/mol (eQuilibrator)
2. RXN-3184.c (rxn23843): IAA-Asp => 2-oxindole-3-acetyl-asp
3. RXN-3201.c (rxn23845): 2-oxindole-3-acetyl-asp => 3-hydroxy-2-indolone-3-acetyl-aspartic acid
4. RXN-3202.c (rxn23846): 3-hydroxy-2-indolone-3-acetyl-aspartic acid => 3-(O-beta-glucosyl)-2-indolone-3-acetyl-aspartic acid
5. unnamed reaction (rxn47166): UDP-glucose + 3-hydroxy-2-indolone-3-acetyl-aspartic acid <=> UDP + H+ + 3-(O-beta-glucosyl)-2-indolone-3-acetyl-aspartic acid. dG'0 1.1 +/- 0.7 kcal/mol (eQuilibrator)
6. unnamed reaction (rxn41433): (nothing) => IAA-Asp
7. unnamed reaction (rxn45405): (nothing) => 2-oxindole-3-acetyl-asp

Classes: Indole-3-acetate Inactivation; Inactivation; Activation/Inactivation/Interconversion